Targeting the key cholesterol biosynthesis enzyme squalene monooxygenasefor cancer therapy
Targeting the key cholesterol biosynthesis enzyme squalene monooxygenasefor cancer therapy. Yuheng Zou, et al. Front Oncol. 2022;12:938502. PMC9449579, F1

The simplified scheme of cholesterol biosynthesis. The biosynthesis pathway converts acetyl-CoA into cholesterol more than 20 enzymatic reactions, among which HMG-CoA reductase (HMGCR) and squalene epoxidase (SQLE) are the two key speed-limiting enzymes. Besides, SQLE can divert 2,3-epoxysqualene into dioxidosqualene. The end product of the shunt pathway, 24(S),25-epoxycholesterol can regulate the cholesterol metabolism in turn. IPP: Isopentenyl-PP, FPP: Farnesyl-PP, FDPS: Farnesyl-diphosphate farnesyltransferase 1, FDFT1: Farnesyl-diphosphate farnesyltransferase 1.

Automatic matches of the figure's words to Homo sapiens gene names (unchecked): HMGCR, KLHL27, FDPS, FDFT1, SQLE
